Organism: Pseudomonas aeruginosa (strain ATCC 15692 / DSM 22644 / CIP 104116 / JCM 14847 / LMG 12228 / 1C / PRS 101 / PAO1)

Member: tRNA-cytidine(32) 2-sulfurtransferase, gene ttcA (PA1192), UniProt Q9I4E6, EC 2.8.1.-
  cytidine(32) in tRNA + S-sulfanyl-L-cysteinyl-[cysteine desulfurase] + AH2 + ATP => 2-thiocytidine(32) in tRNA + L-cysteinyl-[cysteine desulfurase] + A + AMP + diphosphate + H(+) [RHEA:57048]
  Cofactors: Mg(2+), [4Fe-4S] cluster
  Location: Cytoplasm
  Function: Catalyzes the ATP-dependent 2-thiolation of cytidine in position 32 of tRNA, to form 2-thiocytidine (s(2)C32). The sulfur atoms are provided by the cysteine/cysteine desulfurase (IscS) system.
  Evidence for the pathway: by sequence model

Pathway: tRNA modification in Pseudomonas aeruginosa (strain ATCC 15692 / DSM 22644 / CIP 104116 / JCM 14847 / LMG 12228 / 1C / PRS 101 / PAO1).
